hsa-miR-3190-5p
Mus musculus, miRTarBase

Content: experimentally tested microRNA to target interactions; genes are those of the organism named

Weak evidence from HITS-CLIP聽, PMID 24038734 (13):
Acbd7, Aldoa, Ccdc117, Fam216a, H6pd, Kras, Lhx4, Ptbp1, Serping1, Socs6, Tgfbr3, Unc5b, Vsig2
